(Gal)2 (GalNAc)1 (GlcNAc)1
KEGG glycan G02047

Properties:
* Mass: 748.7
* Composition: (Gal)2 (GalNAc)1 (GlcNAc)1

References:
* Strecker G et al. Complete 1H- and 13C-n.m.r. assignments for two sulphated oligosaccharide alditols of hen ovomucin. Carbohydr Res 185:1-13 (1989) PMID:2713869
* Sueyoshi S et al. Carbohydrate structures of recombinant soluble lamp-1 and leukosialin containing sialyl Le(x) terminus. Bioorg Med Chem 2:1331-8 (1994) PMID:7757427
* Wuttke M et al. Structural characterization of human recombinant and bone-derived bone sialoprotein. Functional implications for cell attachment and hydroxyapatite binding. J Biol Chem 276:36839-48 (2001) PMID:11459848
* Fiat AM et al. Structural variability of the neutral carbohydrate moiety of cow colostrum kappa-casein as a function of time after parturition. Identification of a tetrasaccharide with blood group I specificity. Eur J Biochem 173:253-9 (1988) PMID:3360006
* Hanisch FG et al. Structure of neutral oligosaccharides derived from mucus glycoproteins of human seminal plasma. Eur J Biochem 155:239-47 (1986) PMID:3956483
